ATP2C1 (Homo sapiens): relations recorded in HumanCyc
Pathway Commons derived these pairs by rule from the database's reactions. Any PMIDs belong to those reactions, and may not test the pair.

ATP2C1 catalyses a step that follows the step catalysed by SLC24A1; SLC8A3 [PMID 10615129, 10767338, 15831496].
ATP2C1 catalyses a step that precedes the step catalysed by SLC24A1; SLC8A3.
ATP2C1 controls transport of the chemical calcium(2+) [PMID 10615129, 10767338, 15831496].